A compound

Properties:
* Sequence: Ser Pro Lys Met Val Gln Gly Ser Gly Cys Phe Gly Arg Lys Met Asp Arg Ile Ser Ser Ser Ser Gly Leu Gly Cys Lys Val Leu Arg Arg His (Disulfide bridge: 10-26)
* Type: Peptide
* Organism: Homo sapiens

Classification:
* Compounds with biological roles > Hormones and transmitters > Peptide hormones > this compound
* Bioactive peptides > Cardiovascular peptides > Natriuretic peptide

The compound described above: Brain natriuretic peptide
KEGG compound C16004
Also called: BNP

Cross-references:
* CAS: 114471-18-0
* PubChem: 47205315
* NIKKAJI: J389.317K
